A human gene variant entry

[Variations]
  mutations; OmimVar: 602358

[Networks]
  Hormone/cytokine signaling (nt06325)

[Diseases]
  Narcolepsy (H01293)

Name of this variant: HCRT mutation
KEGG variant 3060v1, Homo sapiens
Type: Loss of function
Gene: HCRT  hypocretin neuropeptide precursor precursor

[References]
  Peyron C et al. A mutation in a case of early onset narcolepsy and a generalized absence of hypocretin peptides in human narcoleptic brains. Nat Med 6:991-7 (2000) doi:10.1038/79690
